Tuba4a (MGI:MGI:1095410)
GO-CAM causal activity model. Organism: Mus musculus.

Annotated activities:
- Tuba4a has protein binding; input Dysf [physical interaction: PMID 20405035]